tsRNAs as inhibitors of MAPK pathway activation via targeting MAPK-related proteins
Unveiling the role of tRNA-derived small RNAs in MAPK signaling pathway: implications for cancer and beyond. Qurui Wang, et al. Front Genet. 2024;15(NA). PMC11002130, F4

tsRNAs as inhibitors of MAPK pathway activation via targeting MAPK-related proteins. tsRNAs exert their inhibitory influence on the activation of the MAPK pathway through precise targeting of MAPK-related proteins, which notably include BDNF, c-Myc, cyclinB, cyclinD1, ERK, and p38, ultimately leading to a suppression in their expression. To clarify, within this context, abbreviations such as tsRNAs (tRNA-derived small RNAs), tRFs (tRNA-derived fragments), MAPK (mitogen-activated protein kinases), ERK (extracellular-signal-regulated kinase), JNK (c-Jun N-terminal kinase), and p38 (38 kDa protein) are integral to understanding the molecular mechanisms at play

Automatic matches of the figure's words to Homo sapiens gene names (unchecked): BDNF, CACNA1D, RHO, CDC42, CCND1, MT-TA, SRF
